Organism: Aliivibrio fischeri (strain ATCC 700601 / ES114) (Vibrio fischeri)

Sub-pathway: L-valine from pyruvate
Step 2 of 4: Ketol-acid reductoisomerase (NADP(+)), gene ilvC (VF_2528), UniProt Q5E1S3, EC 1.1.1.86
  (2R)-2,3-dihydroxy-3-methylbutanoate + NADP(+) = (2S)-2-acetolactate + NADPH + H(+) [RHEA:22068]
  (2R,3R)-2,3-dihydroxy-3-methylpentanoate + NADP(+) = (S)-2-ethyl-2-hydroxy-3-oxobutanoate + NADPH + H(+) [RHEA:13493]
  Cofactors: Mg(2+)
  Function: Involved in the biosynthesis of branched-chain amino acids (BCAA). Catalyzes an alkyl-migration followed by a ketol-acid reduction of (S)-2-acetolactate (S2AL) to yield (R)-2,3-dihydroxy-isovalerate. In the isomerase reaction, S2AL is rearranged via a Mg-dependent methyl migration to produce 3-hydroxy-3-methyl-2-ketobutyrate (HMKB). In the reductase reaction, this 2-ketoacid undergoes a metal-dependent reduction by NADPH to yield (R)-2,3-dihydroxy-isovalerate.
  Evidence for the pathway: by sequence model
Step 3 of 4: Dihydroxy-acid dehydratase, gene ilvD (VF_2559), UniProt Q5E1P2, EC 4.2.1.9
  (2R)-2,3-dihydroxy-3-methylbutanoate => 3-methyl-2-oxobutanoate + H2O [RHEA:24809]
  (2R,3R)-2,3-dihydroxy-3-methylpentanoate => (S)-3-methyl-2-oxopentanoate + H2O [RHEA:27694]
  Cofactors: [2Fe-2S] cluster, Mg(2+)
  Evidence for the pathway: by sequence model

Pathway: L-valine biosynthesis (amino-acid biosynthesis) in Aliivibrio fischeri (strain ATCC 700601 / ES114) (Vibrio fischeri).
